Organism: Homo sapiens

Regulation collected from pathway and interaction resources:
1. AR (Androgen receptor) regulates transcription of [this gene product] [HTRIdb; PMID 20610535]

Intercellular roles and location: intracellular

Target: C11orf71
Identifier: Q6IPW1
Protein name: Uncharacterized protein C11orf71